Possible Homo sapiens genes, matched automatically to the figure's text: FBP1, RASA1, PAEP

Caption: (a) Following exclusive use of the glycolytic pathway, the M2-labeled pattern retains until fructose-1,6-bisphosphate (FBP). The aldolase-catalyzed cleavage reaction produces M2-labeled dihydroxyacetone (DHAP) and unlabeled glyceraldehyde-3-phosphate (GAP). The labeling pattern is eventually inherited by pyruvate, yielding an equimolar mixture of M2-labeled and unlabeled pyruvate. (b) This labeling pattern can be best explained by analyzing three molecules of 1,2-13C2-glucose going through the oxidative PPP. The first step in glycolysis transforms all 1,2-13C2-glucose into M2-labeled glucose-6-phosphate (G6P). The oxidative PPP releases one molecule of heavy labeled carbon dioxide per molecule of 1,2-13C2 G6P. The resulting three molecules of M1-labeled ribulose-5-phosphate (Ru5P) have equal chances of going through three distinct biochemical reactions. The transketolation and transaldolation reactions lead to one molecule of M2-labeled fructose-6-phosphate (F6P), one molecule of M1-labeled F6P, and one molecule of unlabeled glyceraldehyde-3-phosphate (GAP). These metabolite intermediates are then diverted back to the glycolytic pathway. One molecule of M2-labeled G6P generates equimolar mixture of M2-labeled and unlabeled pyruvate. Similarly, one molecule of M1-labeled G6P generates an equimolar mixture of M1-labeled and unlabeled pyruvate. The unlabeled GAP molecule yields one molecule of unlabeled pyruvate. Therefore, theoretically, if all 1,2-13C2-glucose goes through the oxidative PPP exclusively, there would be 20% of M2-labeled pyruvate, 20% of M1-labeled pyruvate and 60% of unlabeled pyruvate.
Paper: Review of metabolic pathways activated in cancer cells as determined through isotopic labeling and network analysis. Wentao Dong, et al. Metab Eng. ;43(Pt B):113-124. PMC5552450, F4a
Pathway figure: Review of metabolic pathways activated in cancer cells as determined through isotopic labeling and network analysis
